Relations of Homo sapiens KRT16P2 in Comparative Toxicogenomics Database, through Pathway Commons

KRT16P2 is affected by S-(1,2-dichlorovinyl)-L-cysteine [PMID 35811015]; bis(2-chloroethyl) sulfide [PMID 25102026]; lipopolysaccharide [PMID 35811015]; obeticholic acid [PMID 27939613]; perfluorohexanesulfonic acid [PMID 25812627]; perfluorooctanoic acid [PMID 25812627]; sodium arsenite [PMID 34032870]; triclosan [PMID 30510588]; valproic acid [PMID 29154799].